Causal activity model. Organism: Mus musculus, Homo sapiens.

1. protein-macromolecule adaptor activity, enabled by Pacsin2 [PMID 33972531]
   input: Ehd4 [PMID 33972531]; Micall1 [PMID 33972531]
   occurs in: adherens junction (part of endothelial cell) [PMID 33972531]
   part of: cell migration involved in sprouting angiogenesis [PMID 33972531]
   directly positively regulates (+) step 3 (Ehd4 protein-macromolecule adaptor activity) [PMID 33972531]; step 2 (Micall1 protein-macromolecule adaptor activity) [PMID 33972531]
   indirectly positively regulates (+) step 5 (Cdh5 cell-cell adhesion mediator activity)
2. protein-macromolecule adaptor activity, enabled by Micall1 [PMID 33972531]
   occurs in: adherens junction (part of endothelial cell) [PMID 33972531]
   part of: cell migration involved in sprouting angiogenesis [PMID 33972531]
   indirectly positively regulates (+) step 5 (Cdh5 cell-cell adhesion mediator activity) [PMID 33972531]
3. protein-macromolecule adaptor activity, enabled by Ehd4 [PMID 33972531]
   occurs in: adherens junction (part of endothelial cell) [PMID 33972531]
   part of: cell migration involved in sprouting angiogenesis [PMID 33972531]
   indirectly positively regulates (+) step 5 (Cdh5 cell-cell adhesion mediator activity) [PMID 33972531]
4. cell-cell adhesion mediator activity, enabled by Ctnnd1 [PMID 33972531]
   input: Cdh5 [PMID 33972531]
   occurs in: adherens junction (part of endothelial cell) [PMID 33972531]
   part of: cell migration involved in sprouting angiogenesis [PMID 33972531]
   directly negatively regulates (-) step 5 (Cdh5 cell-cell adhesion mediator activity) [PMID 33972531]
5. cell-cell adhesion mediator activity, enabled by Cdh5 [PMID 33972531]
   occurs in: adherens junction (part of endothelial cell) [PMID 33972531]
   part of: cell migration involved in sprouting angiogenesis [PMID 33972531]

Gene products: Cdh5, Ctnnd1, Ehd4, Micall1, Pacsin2

Model: Regulation of CDH5 in cell migration involved sprouting angiogenesis. (Mouse)